MNXR163184: reaction in the MetaNetX namespace

Reaction: 1,2-Diacyl-sn-glycerol dioctadecanoyl + UDP-alpha-D-glucose = Monoglucosyl-1,2 distearoylglycerol + UDP
Not balanced or not checked.
Compounds:
- 1,2-Diacyl-sn-glycerol dioctadecanoyl (MNXM1092849; biggM:dgdi12octdec)
- UDP-alpha-D-glucose (MNXM1364019; chebi:58885), C15H22N2O17P2, charge -2, SMILES O=C1C=CN([C@@H]2O[C@H](COP(=O)([O-])OP(=O)([O-])O[C@H]3O[C@H](CO)[C@@H](O)[C@H](O)[C@H]3O)[C@@H](O)[C@H]2O)C(=O)N1
- Monoglucosyl-1,2 distearoylglycerol (MNXM1093384; biggM:mglucsyldstgl)
- UDP (MNXM1102128; chebi:58223), C9H11N2O12P2, charge -3, SMILES O=C1C=CN([C@@H]2O[C@H](COP(=O)([O-])OP(=O)([O-])[O-])[C@@H](O)[C@H]2O)C(=O)N1

The same reaction in each source database:
- BiGG UDMGS: UDP C9H11N2O12P2 + Monoglucosyl-1,2 distearoylglycerol = UDPglucose + 1,2-Diacyl-sn-glycerol dioctadecanoyl
